Phosphatidylethanolamine biosynthesis in Wolbachia sp. subsp. Brugia malayi (strain TRS)

Class: Phospholipid metabolism

Sub-pathway: phosphatidylethanolamine from CDP-diacylglycerol
Step 2 of 2: Phosphatidylserine decarboxylase proenzyme, gene psd (Wbm0426), UniProt Q5GSL0, EC 4.1.1.65
  a 1,2-diacyl-sn-glycero-3-phospho-L-serine + H(+) = a 1,2-diacyl-sn-glycero-3-phosphoethanolamine + CO2 [RHEA:20828]
  Cofactors: pyruvate
  Location: Cell membrane; Peripheral membrane protein
  Function: Catalyzes the formation of phosphatidylethanolamine (PtdEtn) from phosphatidylserine (PtdSer).
  Evidence for the pathway: by sequence model
